secreted
Organism: Homo sapiens
Source: Matrisome, locational category of intercellular communication

Members (342):
1. , AMH, ANGPT1, ANGPT2, ANGPT4, ANGPTL1, ANGPTL2, ANGPTL3, ANGPTL4, ANGPTL5, ANGPTL6, ANGPTL7, AREG, ARTN, BDNF, BMP10, BMP15, BMP2, BMP3, BMP4, BMP5, BMP6, BMP7, BMP8A, BMP8B, BRINP2, BRINP3, BTC, C1QTNF9B, CBLN1, CBLN2, CBLN3, CBLN4, CCBE1, CCL1, CCL11, CCL13, CCL14, CCL15, CCL16, CCL17, CCL18, CCL19, CCL2, CCL20, CCL21, CCL22, CCL23, CCL24, CCL25
2. CCL26, CCL27, CCL28, CCL3, CCL3L1, CCL4, CCL4L1, CCL5, CCL7, CCL8, CFC1, CFC1B, CHRD, CHRDL1, CHRDL2, CLCF1, CNTF, CRHBP, CRIPTO, CRLF1, CRLF3, CRNN, CSF1, CSF2, CSF3, CSH1, CSH2, CSHL1, CTF1, CX3CL1, CXCL1, CXCL10, CXCL11, CXCL12, CXCL13, CXCL14, CXCL2, CXCL3, CXCL5, CXCL6, CXCL8, CXCL9, DHH, EBI3, EDA, EGF, EGFL6, EGFL7, EGFL8, EPGN
3. EPO, EREG, FASLG, FGF1, FGF10, FGF11, FGF12, FGF13, FGF14, FGF16, FGF17, FGF18, FGF19, FGF2, FGF20, FGF21, FGF22, FGF23, FGF3, FGF4, FGF5, FGF6, FGF7, FGF8, FGF9, FGFBP1, FGFBP2, FGFBP3, FLG, FLG2, FLT3LG, FRZB, FST, FSTL1, FSTL3, GDF1, GDF10, GDF11, GDF15, GDF2, GDF3, GDF5, GDF6, GDF7, GDF9, GDNF, GH1, GH2, HBEGF, HCFC2
4. HGF, HGFAC, HHIP, HRNR, IFNA10, IFNA13, IFNA14, IFNA16, IFNA17, IFNA2, IFNA21, IFNA4, IFNA5, IFNA6, IFNA7, IFNA8, IFNB1, IFNE, IFNG, IFNK, IFNW1, IGF1, IGF2, IHH, IL10, IL11, IL12A, IL12B, IL13, IL15, IL16, IL17A, IL17B, IL17C, IL17D, IL17F, IL18, IL19, IL1A, IL1B, IL1F10, IL1RN, IL2, IL20, IL22, IL23A, IL24, IL25, IL26, IL3
5. IL34, IL36A, IL36B, IL36G, IL36RN, IL37, IL4, IL5, IL6, IL7, IL9, INHA, INHBA, INHBB, INHBC, INHBE, INS, INS-IGF2, INSL3, INSL5, INSL6, ISM1, ISM2, KITLG, LEFTY1, LEFTY2, LEP, LIF, LTA, LTB, MDK, MEGF10, MEGF11, MEGF6, MEGF8, MEGF9, MST1, MST1L, MSTN, NGF, NODAL, NRG1, NRG2, NRG3, NRG4, NRTN, NTF3, NTF4, OSM, PDGFA
6. PDGFB, PDGFC, PDGFD, PF4, PF4V1, PGF, PIK3IP1, PPBP, PRL, PSPN, PTN, RPTN, S100A1, S100A10, S100A11, S100A12, S100A13, S100A14, S100A16, S100A2, S100A3, S100A4, S100A5, S100A6, S100A7, S100A7A, S100A7L2, S100A8, S100A9, S100B, S100G, S100P, S100Z, SCUBE1, SCUBE2, SCUBE3, SFRP1, SFRP2, SFRP4, SFRP5, SHH, TCHH, TCHHL1, TGFA, TGFB1, TGFB2, TGFB3, THPO, TNF, TNFSF10
7. TNFSF11, TNFSF12, TNFSF13, TNFSF13B, TNFSF14, TNFSF15, TNFSF18, TNFSF4, TNFSF8, TNFSF9, TPO, VEGFA, VEGFB, VEGFC, VEGFD, VWC2, VWC2L, WFIKKN1, WFIKKN2, WIF1, WNT1, WNT10A, WNT10B, WNT11, WNT16, WNT2, WNT2B, WNT3, WNT3A, WNT4, WNT5A, WNT5B, WNT6, WNT7A, WNT7B, WNT8A, WNT8B, WNT9A, WNT9B, XCL1, XCL2, ZFP91